Biosynthesis of amphibactin E, amphibactin H, amphibactin I in Alcanivorax borkumensis SK2

Organism: Alcanivorax borkumensis SK2 (NCBI taxon 393595)
Biosynthetic class: NRPS, Type I
Locus: AM286690.1, positions 2377165-2399998
Annotation: completeness unknown, quality questionable.

Compounds
amphibactin E: class Linear, Lipopeptide; SMILES O=C(NC(C(NC(C(NC(C(NC(C(O)=O)CCCN(O)C(C)=O)=O)CO)=O)CCCN(O)C(C)=O)=O)CCCN(O)C(C)=O)CCCCCCC/C=C\CCCCCC
amphibactin H: class Linear, Lipopeptide; SMILES O=C(NC(C(NC(C(NC(C(NC(C(O)=O)CCCN(O)C(C)=O)=O)CO)=O)CCCN(O)C(C)=O)=O)CCCN(O)C(C)=O)CCCCCCCCCCCCCCC
amphibactin I: class Linear, Lipopeptide; SMILES O=C(NC(C(NC(C(NC(C(NC(C(O)=O)CCCN(O)C(C)=O)=O)CO)=O)CCCN(O)C(C)=O)=O)CCCN(O)C(C)=O)CCCCCCC/C=C\CCCCCCCC

Genes, in cluster order
ABO_2087 (CAL17535.1; 230 aa, + strand): siderophore biosynthesis protein, putative. predicted role: biosynthetic, additional; domain order ACPS
ABO_2088 (CAL17536.1; 243 aa, - strand): ferric iron reductase protein, putative
ABO_2089 (CAL17537.1; 430 aa, - strand): L-ornithine N5-oxygenase. predicted role: biosynthetic; domains Orn_monoox, Pyr_redox_2; EC 1.13.12.-
iucB (ABO_2090, CAL17538.1; 328 aa, - strand): siderophore biosynthesis protein. predicted role: biosynthetic, additional
foxA (ABO_2091, CAL17539.1; 745 aa, - strand): Ferrioxamine receptor precursor. predicted role: transport
ABO_2092 (CAL17540.1; 1824 aa, - strand): peptide synthetase, putative. predicted role: biosynthetic; domain order Condensation_LCL - AMP-binding - PCP - Epimerization - Thioesterase
ABO_2093 (CAL17541.1; 3600 aa, - strand): peptide synthetase, putative. predicted role: biosynthetic; domain order Condensation_LCL - AMP-binding - PCP - Epimerization - Condensation_DCL - AMP-binding - PCP - Condensation_LCL - AMP-binding - PCP
ABO_2094 (CAL17542.1; 67 aa, - strand): MbtH-family protein. predicted role: biosynthetic, additional

Assembly line
Module 1 on ABO_2093 (NRPS type1): condensation (LCL) - adenylation selecting N5-acetyl-N5-hydroxyornithine [Structure-based inference [PMID 24663669]; Sequence-based prediction [PMID 24663669]] - epimerase - PCP. Epimerization domain was not predicted by original authors but is detected by antiSMASH
Module 2 on ABO_2093 (NRPS type1): condensation (DCL) - adenylation selecting N5-acetyl-N5-hydroxyornithine [Structure-based inference [PMID 24663669]] - PCP
Module 3 on ABO_2093 (NRPS type1): condensation (LCL) - adenylation selecting Serine [Structure-based inference [PMID 24663669]] - PCP
Module 4 on ABO_2092 (NRPS type1): condensation (LCL) - adenylation selecting N5-acetyl-N5-hydroxyornithine [Structure-based inference [PMID 24663669]] - epimerase - PCP. Epimerization domain was not predicted by original authors but is detected by antiSMASH

References: PMID 24663669